Curated chemical-gene interactions, Comparative Toxicogenomics Database (part 15 of 16)
Organism: Mus musculus

- [the compound co-treated with 2,5,2',5'-tetrachlorobiphenyl co-treated with 2,4,5,2',5'-pentachlorobiphenyl co-treated with 2,2',3',4,4',5-hexachlorobiphenyl co-treated with 2,4,5,2',4',5'-hexachlorobiphenyl co-treated with PCB 180] results in increased expression of TFEC mRNA (PMID 25510870)
- [the compound co-treated with 2,5,2',5'-tetrachlorobiphenyl co-treated with 2,4,5,2',5'-pentachlorobiphenyl co-treated with 2,2',3',4,4',5-hexachlorobiphenyl co-treated with 2,4,5,2',4',5'-hexachlorobiphenyl co-treated with PCB 180] results in decreased expression of TFF3 mRNA (PMID 25510870)
- [the compound co-treated with 2,5,2',5'-tetrachlorobiphenyl co-treated with 2,4,5,2',5'-pentachlorobiphenyl co-treated with 2,2',3',4,4',5-hexachlorobiphenyl co-treated with 2,4,5,2',4',5'-hexachlorobiphenyl co-treated with PCB 180] results in increased expression of TGFBRAP1 mRNA (PMID 25510870)
- [the compound co-treated with 2,5,2',5'-tetrachlorobiphenyl co-treated with 2,4,5,2',5'-pentachlorobiphenyl co-treated with 2,2',3',4,4',5-hexachlorobiphenyl co-treated with 2,4,5,2',4',5'-hexachlorobiphenyl co-treated with PCB 180] results in decreased expression of TGM6 mRNA (PMID 25510870)
- [the compound co-treated with 2,5,2',5'-tetrachlorobiphenyl co-treated with 2,4,5,2',5'-pentachlorobiphenyl co-treated with 2,2',3',4,4',5-hexachlorobiphenyl co-treated with 2,4,5,2',4',5'-hexachlorobiphenyl co-treated with PCB 180] results in decreased expression of THEM6 mRNA (PMID 25510870)
- [the compound co-treated with 2,5,2',5'-tetrachlorobiphenyl co-treated with 2,4,5,2',5'-pentachlorobiphenyl co-treated with 2,2',3',4,4',5-hexachlorobiphenyl co-treated with 2,4,5,2',4',5'-hexachlorobiphenyl co-treated with PCB 180] results in decreased expression of THNSL2 mRNA (PMID 25510870)
- [the compound co-treated with 2,5,2',5'-tetrachlorobiphenyl co-treated with 2,4,5,2',5'-pentachlorobiphenyl co-treated with 2,2',3',4,4',5-hexachlorobiphenyl co-treated with 2,4,5,2',4',5'-hexachlorobiphenyl co-treated with PCB 180] results in increased expression of THPO mRNA (PMID 25510870)
- [the compound co-treated with 2,5,2',5'-tetrachlorobiphenyl co-treated with 2,4,5,2',5'-pentachlorobiphenyl co-treated with 2,2',3',4,4',5-hexachlorobiphenyl co-treated with 2,4,5,2',4',5'-hexachlorobiphenyl co-treated with PCB 180] results in decreased expression of THY1 mRNA (PMID 25510870)
- [the compound co-treated with 2,5,2',5'-tetrachlorobiphenyl co-treated with 2,4,5,2',5'-pentachlorobiphenyl co-treated with 2,2',3',4,4',5-hexachlorobiphenyl co-treated with 2,4,5,2',4',5'-hexachlorobiphenyl co-treated with PCB 180] results in increased expression of TIA1 mRNA (PMID 25510870)
- [the compound co-treated with 2,5,2',5'-tetrachlorobiphenyl co-treated with 2,4,5,2',5'-pentachlorobiphenyl co-treated with 2,2',3',4,4',5-hexachlorobiphenyl co-treated with 2,4,5,2',4',5'-hexachlorobiphenyl co-treated with PCB 180] results in increased expression of TICRR mRNA (PMID 25510870)
- [the compound co-treated with 2,5,2',5'-tetrachlorobiphenyl co-treated with 2,4,5,2',5'-pentachlorobiphenyl co-treated with 2,2',3',4,4',5-hexachlorobiphenyl co-treated with 2,4,5,2',4',5'-hexachlorobiphenyl co-treated with PCB 180] results in increased expression of TIE1 mRNA (PMID 25510870)
- [the compound co-treated with 2,5,2',5'-tetrachlorobiphenyl co-treated with 2,4,5,2',5'-pentachlorobiphenyl co-treated with 2,2',3',4,4',5-hexachlorobiphenyl co-treated with 2,4,5,2',4',5'-hexachlorobiphenyl co-treated with PCB 180] results in increased expression of TIMELESS mRNA (PMID 25510870)
- [the compound co-treated with 2,5,2',5'-tetrachlorobiphenyl co-treated with 2,4,5,2',5'-pentachlorobiphenyl co-treated with 2,2',3',4,4',5-hexachlorobiphenyl co-treated with 2,4,5,2',4',5'-hexachlorobiphenyl co-treated with PCB 180] results in decreased expression of TIMM10B mRNA (PMID 25510870)
- [the compound co-treated with 2,5,2',5'-tetrachlorobiphenyl co-treated with 2,4,5,2',5'-pentachlorobiphenyl co-treated with 2,2',3',4,4',5-hexachlorobiphenyl co-treated with 2,4,5,2',4',5'-hexachlorobiphenyl co-treated with PCB 180] results in decreased expression of TIMM8B mRNA (PMID 25510870)
- [the compound co-treated with 2,5,2',5'-tetrachlorobiphenyl co-treated with 2,4,5,2',5'-pentachlorobiphenyl co-treated with 2,2',3',4,4',5-hexachlorobiphenyl co-treated with 2,4,5,2',4',5'-hexachlorobiphenyl co-treated with PCB 180] results in decreased expression of TIMMDC1 mRNA (PMID 25510870)
- [the compound co-treated with 2,5,2',5'-tetrachlorobiphenyl co-treated with 2,4,5,2',5'-pentachlorobiphenyl co-treated with 2,2',3',4,4',5-hexachlorobiphenyl co-treated with 2,4,5,2',4',5'-hexachlorobiphenyl co-treated with PCB 180] results in decreased expression of TIMP4 mRNA (PMID 25510870)
- [the compound co-treated with 2,5,2',5'-tetrachlorobiphenyl co-treated with 2,4,5,2',5'-pentachlorobiphenyl co-treated with 2,2',3',4,4',5-hexachlorobiphenyl co-treated with 2,4,5,2',4',5'-hexachlorobiphenyl co-treated with PCB 180] results in increased expression of TK1 mRNA (PMID 25510870)
- [the compound co-treated with 2,5,2',5'-tetrachlorobiphenyl co-treated with 2,4,5,2',5'-pentachlorobiphenyl co-treated with 2,2',3',4,4',5-hexachlorobiphenyl co-treated with 2,4,5,2',4',5'-hexachlorobiphenyl co-treated with PCB 180] results in decreased expression of TLL1 mRNA (PMID 25510870)
- [the compound co-treated with 2,5,2',5'-tetrachlorobiphenyl co-treated with 2,4,5,2',5'-pentachlorobiphenyl co-treated with 2,2',3',4,4',5-hexachlorobiphenyl co-treated with 2,4,5,2',4',5'-hexachlorobiphenyl co-treated with PCB 180] results in decreased expression of TLN2 mRNA (PMID 25510870)
- [the compound co-treated with 2,5,2',5'-tetrachlorobiphenyl co-treated with 2,4,5,2',5'-pentachlorobiphenyl co-treated with 2,2',3',4,4',5-hexachlorobiphenyl co-treated with 2,4,5,2',4',5'-hexachlorobiphenyl co-treated with PCB 180] results in decreased expression of TLR11 mRNA (PMID 25510870)
- [the compound co-treated with 2,5,2',5'-tetrachlorobiphenyl co-treated with 2,4,5,2',5'-pentachlorobiphenyl co-treated with 2,2',3',4,4',5-hexachlorobiphenyl co-treated with 2,4,5,2',4',5'-hexachlorobiphenyl co-treated with PCB 180] results in decreased expression of TM4SF20 mRNA (PMID 25510870)
- [the compound co-treated with 2,5,2',5'-tetrachlorobiphenyl co-treated with 2,4,5,2',5'-pentachlorobiphenyl co-treated with 2,2',3',4,4',5-hexachlorobiphenyl co-treated with 2,4,5,2',4',5'-hexachlorobiphenyl co-treated with PCB 180] results in decreased expression of TM6SF2 mRNA (PMID 25510870)
- [the compound co-treated with 2,5,2',5'-tetrachlorobiphenyl co-treated with 2,4,5,2',5'-pentachlorobiphenyl co-treated with 2,2',3',4,4',5-hexachlorobiphenyl co-treated with 2,4,5,2',4',5'-hexachlorobiphenyl co-treated with PCB 180] results in increased expression of TMED5 mRNA (PMID 25510870)
- [the compound co-treated with 2,5,2',5'-tetrachlorobiphenyl co-treated with 2,4,5,2',5'-pentachlorobiphenyl co-treated with 2,2',3',4,4',5-hexachlorobiphenyl co-treated with 2,4,5,2',4',5'-hexachlorobiphenyl co-treated with PCB 180] results in increased expression of TMED9 mRNA (PMID 25510870)
- [the compound co-treated with 2,5,2',5'-tetrachlorobiphenyl co-treated with 2,4,5,2',5'-pentachlorobiphenyl co-treated with 2,2',3',4,4',5-hexachlorobiphenyl co-treated with 2,4,5,2',4',5'-hexachlorobiphenyl co-treated with PCB 180] results in decreased expression of TMEM130 mRNA (PMID 25510870)
- [the compound co-treated with 2,5,2',5'-tetrachlorobiphenyl co-treated with 2,4,5,2',5'-pentachlorobiphenyl co-treated with 2,2',3',4,4',5-hexachlorobiphenyl co-treated with 2,4,5,2',4',5'-hexachlorobiphenyl co-treated with PCB 180] results in decreased expression of TMEM132E mRNA (PMID 25510870)
- [the compound co-treated with 2,5,2',5'-tetrachlorobiphenyl co-treated with 2,4,5,2',5'-pentachlorobiphenyl co-treated with 2,2',3',4,4',5-hexachlorobiphenyl co-treated with 2,4,5,2',4',5'-hexachlorobiphenyl co-treated with PCB 180] results in decreased expression of TMEM160 mRNA (PMID 25510870)
- [the compound co-treated with 2,5,2',5'-tetrachlorobiphenyl co-treated with 2,4,5,2',5'-pentachlorobiphenyl co-treated with 2,2',3',4,4',5-hexachlorobiphenyl co-treated with 2,4,5,2',4',5'-hexachlorobiphenyl co-treated with PCB 180] results in decreased expression of TMEM163 mRNA (PMID 25510870)
- [the compound co-treated with 2,5,2',5'-tetrachlorobiphenyl co-treated with 2,4,5,2',5'-pentachlorobiphenyl co-treated with 2,2',3',4,4',5-hexachlorobiphenyl co-treated with 2,4,5,2',4',5'-hexachlorobiphenyl co-treated with PCB 180] results in increased expression of TMEM171 mRNA (PMID 25510870)
- [the compound co-treated with 2,5,2',5'-tetrachlorobiphenyl co-treated with 2,4,5,2',5'-pentachlorobiphenyl co-treated with 2,2',3',4,4',5-hexachlorobiphenyl co-treated with 2,4,5,2',4',5'-hexachlorobiphenyl co-treated with PCB 180] results in decreased expression of TMEM179 mRNA (PMID 25510870)
- [the compound co-treated with 2,5,2',5'-tetrachlorobiphenyl co-treated with 2,4,5,2',5'-pentachlorobiphenyl co-treated with 2,2',3',4,4',5-hexachlorobiphenyl co-treated with 2,4,5,2',4',5'-hexachlorobiphenyl co-treated with PCB 180] results in decreased expression of TMEM181A mRNA (PMID 25510870)
- [the compound co-treated with 2,5,2',5'-tetrachlorobiphenyl co-treated with 2,4,5,2',5'-pentachlorobiphenyl co-treated with 2,2',3',4,4',5-hexachlorobiphenyl co-treated with 2,4,5,2',4',5'-hexachlorobiphenyl co-treated with PCB 180] results in decreased expression of TMEM181B-PS mRNA (PMID 25510870)
- [the compound co-treated with 2,5,2',5'-tetrachlorobiphenyl co-treated with 2,4,5,2',5'-pentachlorobiphenyl co-treated with 2,2',3',4,4',5-hexachlorobiphenyl co-treated with 2,4,5,2',4',5'-hexachlorobiphenyl co-treated with PCB 180] results in decreased expression of TMEM229B mRNA (PMID 25510870)
- [the compound co-treated with 2,5,2',5'-tetrachlorobiphenyl co-treated with 2,4,5,2',5'-pentachlorobiphenyl co-treated with 2,2',3',4,4',5-hexachlorobiphenyl co-treated with 2,4,5,2',4',5'-hexachlorobiphenyl co-treated with PCB 180] results in increased expression of TMEM252 mRNA (PMID 25510870)
- [the compound co-treated with 2,5,2',5'-tetrachlorobiphenyl co-treated with 2,4,5,2',5'-pentachlorobiphenyl co-treated with 2,2',3',4,4',5-hexachlorobiphenyl co-treated with 2,4,5,2',4',5'-hexachlorobiphenyl co-treated with PCB 180] results in decreased expression of TMEM255A mRNA (PMID 25510870)
- [the compound co-treated with 2,5,2',5'-tetrachlorobiphenyl co-treated with 2,4,5,2',5'-pentachlorobiphenyl co-treated with 2,2',3',4,4',5-hexachlorobiphenyl co-treated with 2,4,5,2',4',5'-hexachlorobiphenyl co-treated with PCB 180] results in decreased expression of TMEM38A mRNA (PMID 25510870)
- [the compound co-treated with 2,5,2',5'-tetrachlorobiphenyl co-treated with 2,4,5,2',5'-pentachlorobiphenyl co-treated with 2,2',3',4,4',5-hexachlorobiphenyl co-treated with 2,4,5,2',4',5'-hexachlorobiphenyl co-treated with PCB 180] results in increased expression of TMEM51OS1 mRNA (PMID 25510870)
- [the compound co-treated with 2,5,2',5'-tetrachlorobiphenyl co-treated with 2,4,5,2',5'-pentachlorobiphenyl co-treated with 2,2',3',4,4',5-hexachlorobiphenyl co-treated with 2,4,5,2',4',5'-hexachlorobiphenyl co-treated with PCB 180] results in decreased expression of TMPRSS11A mRNA (PMID 25510870)
- [the compound co-treated with 2,5,2',5'-tetrachlorobiphenyl co-treated with 2,4,5,2',5'-pentachlorobiphenyl co-treated with 2,2',3',4,4',5-hexachlorobiphenyl co-treated with 2,4,5,2',4',5'-hexachlorobiphenyl co-treated with PCB 180] results in increased expression of TMPRSS13 mRNA (PMID 25510870)
- [the compound co-treated with 2,5,2',5'-tetrachlorobiphenyl co-treated with 2,4,5,2',5'-pentachlorobiphenyl co-treated with 2,2',3',4,4',5-hexachlorobiphenyl co-treated with 2,4,5,2',4',5'-hexachlorobiphenyl co-treated with PCB 180] results in decreased expression of TMPRSS2 mRNA (PMID 25510870)
- [the compound co-treated with 2,5,2',5'-tetrachlorobiphenyl co-treated with 2,4,5,2',5'-pentachlorobiphenyl co-treated with 2,2',3',4,4',5-hexachlorobiphenyl co-treated with 2,4,5,2',4',5'-hexachlorobiphenyl co-treated with PCB 180] results in decreased expression of TMT1A3 mRNA (PMID 25510870)
- [the compound co-treated with 2,5,2',5'-tetrachlorobiphenyl co-treated with 2,4,5,2',5'-pentachlorobiphenyl co-treated with 2,2',3',4,4',5-hexachlorobiphenyl co-treated with 2,4,5,2',4',5'-hexachlorobiphenyl co-treated with PCB 180] results in decreased expression of TMTC3 mRNA (PMID 25510870)
- [the compound co-treated with 2,5,2',5'-tetrachlorobiphenyl co-treated with 2,4,5,2',5'-pentachlorobiphenyl co-treated with 2,2',3',4,4',5-hexachlorobiphenyl co-treated with 2,4,5,2',4',5'-hexachlorobiphenyl co-treated with PCB 180] results in decreased expression of TNFRSF8 mRNA (PMID 25510870)
- [the compound co-treated with 2,5,2',5'-tetrachlorobiphenyl co-treated with 2,4,5,2',5'-pentachlorobiphenyl co-treated with 2,2',3',4,4',5-hexachlorobiphenyl co-treated with 2,4,5,2',4',5'-hexachlorobiphenyl co-treated with PCB 180] results in decreased expression of TNFRSF9 mRNA (PMID 25510870)
- [the compound co-treated with 2,5,2',5'-tetrachlorobiphenyl co-treated with 2,4,5,2',5'-pentachlorobiphenyl co-treated with 2,2',3',4,4',5-hexachlorobiphenyl co-treated with 2,4,5,2',4',5'-hexachlorobiphenyl co-treated with PCB 180] results in decreased expression of TNFSF12 mRNA (PMID 25510870)
- [the compound co-treated with 2,5,2',5'-tetrachlorobiphenyl co-treated with 2,4,5,2',5'-pentachlorobiphenyl co-treated with 2,2',3',4,4',5-hexachlorobiphenyl co-treated with 2,4,5,2',4',5'-hexachlorobiphenyl co-treated with PCB 180] results in decreased expression of TNIP3 mRNA (PMID 25510870)
- [the compound co-treated with 2,5,2',5'-tetrachlorobiphenyl co-treated with 2,4,5,2',5'-pentachlorobiphenyl co-treated with 2,2',3',4,4',5-hexachlorobiphenyl co-treated with 2,4,5,2',4',5'-hexachlorobiphenyl co-treated with PCB 180] results in increased expression of TNRC18 mRNA (PMID 25510870)
- [the compound co-treated with 2,5,2',5'-tetrachlorobiphenyl co-treated with 2,4,5,2',5'-pentachlorobiphenyl co-treated with 2,2',3',4,4',5-hexachlorobiphenyl co-treated with 2,4,5,2',4',5'-hexachlorobiphenyl co-treated with PCB 180] results in decreased expression of TNS3 mRNA (PMID 25510870)
- [the compound co-treated with 2,5,2',5'-tetrachlorobiphenyl co-treated with 2,4,5,2',5'-pentachlorobiphenyl co-treated with 2,2',3',4,4',5-hexachlorobiphenyl co-treated with 2,4,5,2',4',5'-hexachlorobiphenyl co-treated with PCB 180] results in decreased expression of TOMM7 mRNA (PMID 25510870)
- [the compound co-treated with 2,5,2',5'-tetrachlorobiphenyl co-treated with 2,4,5,2',5'-pentachlorobiphenyl co-treated with 2,2',3',4,4',5-hexachlorobiphenyl co-treated with 2,4,5,2',4',5'-hexachlorobiphenyl co-treated with PCB 180] results in increased expression of TOP2A mRNA (PMID 25510870)
- [the compound co-treated with 2,5,2',5'-tetrachlorobiphenyl co-treated with 2,4,5,2',5'-pentachlorobiphenyl co-treated with 2,2',3',4,4',5-hexachlorobiphenyl co-treated with 2,4,5,2',4',5'-hexachlorobiphenyl co-treated with PCB 180] results in decreased expression of TOPAZ1 mRNA (PMID 25510870)
- [the compound co-treated with 2,5,2',5'-tetrachlorobiphenyl co-treated with 2,4,5,2',5'-pentachlorobiphenyl co-treated with 2,2',3',4,4',5-hexachlorobiphenyl co-treated with 2,4,5,2',4',5'-hexachlorobiphenyl co-treated with PCB 180] results in increased expression of TOPBP1 mRNA (PMID 25510870)
- [the compound co-treated with 2,5,2',5'-tetrachlorobiphenyl co-treated with 2,4,5,2',5'-pentachlorobiphenyl co-treated with 2,2',3',4,4',5-hexachlorobiphenyl co-treated with 2,4,5,2',4',5'-hexachlorobiphenyl co-treated with PCB 180] results in decreased expression of TOR3A mRNA (PMID 25510870)
- [the compound co-treated with 2,5,2',5'-tetrachlorobiphenyl co-treated with 2,4,5,2',5'-pentachlorobiphenyl co-treated with 2,2',3',4,4',5-hexachlorobiphenyl co-treated with 2,4,5,2',4',5'-hexachlorobiphenyl co-treated with PCB 180] results in increased expression of TOX3 mRNA (PMID 25510870)
- [the compound co-treated with 2,5,2',5'-tetrachlorobiphenyl co-treated with 2,4,5,2',5'-pentachlorobiphenyl co-treated with 2,2',3',4,4',5-hexachlorobiphenyl co-treated with 2,4,5,2',4',5'-hexachlorobiphenyl co-treated with PCB 180] results in decreased expression of TPGS1 mRNA (PMID 25510870)
- [the compound co-treated with 2,5,2',5'-tetrachlorobiphenyl co-treated with 2,4,5,2',5'-pentachlorobiphenyl co-treated with 2,2',3',4,4',5-hexachlorobiphenyl co-treated with 2,4,5,2',4',5'-hexachlorobiphenyl co-treated with PCB 180] results in decreased expression of TPM3 mRNA (PMID 25510870)
- [the compound co-treated with 2,5,2',5'-tetrachlorobiphenyl co-treated with 2,4,5,2',5'-pentachlorobiphenyl co-treated with 2,2',3',4,4',5-hexachlorobiphenyl co-treated with 2,4,5,2',4',5'-hexachlorobiphenyl co-treated with PCB 180] results in increased expression of TPM4 mRNA (PMID 25510870)
- [the compound co-treated with 2,5,2',5'-tetrachlorobiphenyl co-treated with 2,4,5,2',5'-pentachlorobiphenyl co-treated with 2,2',3',4,4',5-hexachlorobiphenyl co-treated with 2,4,5,2',4',5'-hexachlorobiphenyl co-treated with PCB 180] results in increased expression of TPX2 mRNA (PMID 25510870)
- [the compound co-treated with 2,5,2',5'-tetrachlorobiphenyl co-treated with 2,4,5,2',5'-pentachlorobiphenyl co-treated with 2,2',3',4,4',5-hexachlorobiphenyl co-treated with 2,4,5,2',4',5'-hexachlorobiphenyl co-treated with PCB 180] results in increased expression of TRAIP mRNA (PMID 25510870)
- [the compound co-treated with 2,5,2',5'-tetrachlorobiphenyl co-treated with 2,4,5,2',5'-pentachlorobiphenyl co-treated with 2,2',3',4,4',5-hexachlorobiphenyl co-treated with 2,4,5,2',4',5'-hexachlorobiphenyl co-treated with PCB 180] results in decreased expression of TRANK1 mRNA (PMID 25510870)
- [the compound co-treated with 2,5,2',5'-tetrachlorobiphenyl co-treated with 2,4,5,2',5'-pentachlorobiphenyl co-treated with 2,2',3',4,4',5-hexachlorobiphenyl co-treated with 2,4,5,2',4',5'-hexachlorobiphenyl co-treated with PCB 180] results in decreased expression of TRAV3-4 mRNA (PMID 25510870)
- [the compound co-treated with 2,5,2',5'-tetrachlorobiphenyl co-treated with 2,4,5,2',5'-pentachlorobiphenyl co-treated with 2,2',3',4,4',5-hexachlorobiphenyl co-treated with 2,4,5,2',4',5'-hexachlorobiphenyl co-treated with PCB 180] results in decreased expression of TRAV7-4 mRNA (PMID 25510870)
- [the compound co-treated with 2,5,2',5'-tetrachlorobiphenyl co-treated with 2,4,5,2',5'-pentachlorobiphenyl co-treated with 2,2',3',4,4',5-hexachlorobiphenyl co-treated with 2,4,5,2',4',5'-hexachlorobiphenyl co-treated with PCB 180] results in decreased expression of TRBV1 mRNA (PMID 25510870)
- [the compound co-treated with 2,5,2',5'-tetrachlorobiphenyl co-treated with 2,4,5,2',5'-pentachlorobiphenyl co-treated with 2,2',3',4,4',5-hexachlorobiphenyl co-treated with 2,4,5,2',4',5'-hexachlorobiphenyl co-treated with PCB 180] results in decreased expression of TRDN mRNA (PMID 25510870)
- [the compound co-treated with 2,5,2',5'-tetrachlorobiphenyl co-treated with 2,4,5,2',5'-pentachlorobiphenyl co-treated with 2,2',3',4,4',5-hexachlorobiphenyl co-treated with 2,4,5,2',4',5'-hexachlorobiphenyl co-treated with PCB 180] results in increased expression of TRIM59 mRNA (PMID 25510870)
- [the compound co-treated with 2,5,2',5'-tetrachlorobiphenyl co-treated with 2,4,5,2',5'-pentachlorobiphenyl co-treated with 2,2',3',4,4',5-hexachlorobiphenyl co-treated with 2,4,5,2',4',5'-hexachlorobiphenyl co-treated with PCB 180] results in increased expression of TRIOBP mRNA (PMID 25510870)
- [the compound co-treated with 2,5,2',5'-tetrachlorobiphenyl co-treated with 2,4,5,2',5'-pentachlorobiphenyl co-treated with 2,2',3',4,4',5-hexachlorobiphenyl co-treated with 2,4,5,2',4',5'-hexachlorobiphenyl co-treated with PCB 180] results in increased expression of TRIP13 mRNA (PMID 25510870)
- [the compound co-treated with 2,5,2',5'-tetrachlorobiphenyl co-treated with 2,4,5,2',5'-pentachlorobiphenyl co-treated with 2,2',3',4,4',5-hexachlorobiphenyl co-treated with 2,4,5,2',4',5'-hexachlorobiphenyl co-treated with PCB 180] results in increased expression of TROAP mRNA (PMID 25510870)
- [the compound co-treated with 2,5,2',5'-tetrachlorobiphenyl co-treated with 2,4,5,2',5'-pentachlorobiphenyl co-treated with 2,2',3',4,4',5-hexachlorobiphenyl co-treated with 2,4,5,2',4',5'-hexachlorobiphenyl co-treated with PCB 180] results in increased expression of TRP53 mRNA (PMID 25510870)
- [the compound co-treated with 2,5,2',5'-tetrachlorobiphenyl co-treated with 2,4,5,2',5'-pentachlorobiphenyl co-treated with 2,2',3',4,4',5-hexachlorobiphenyl co-treated with 2,4,5,2',4',5'-hexachlorobiphenyl co-treated with PCB 180] results in increased expression of TRP53 protein (PMID 25510870)
- [the compound co-treated with 2,5,2',5'-tetrachlorobiphenyl co-treated with 2,4,5,2',5'-pentachlorobiphenyl co-treated with 2,2',3',4,4',5-hexachlorobiphenyl co-treated with 2,4,5,2',4',5'-hexachlorobiphenyl co-treated with PCB 180] results in increased expression of TRP53I11 mRNA (PMID 25510870)
- [the compound co-treated with 2,5,2',5'-tetrachlorobiphenyl co-treated with 2,4,5,2',5'-pentachlorobiphenyl co-treated with 2,2',3',4,4',5-hexachlorobiphenyl co-treated with 2,4,5,2',4',5'-hexachlorobiphenyl co-treated with PCB 180] results in decreased expression of TRPC7 mRNA (PMID 25510870)
- [the compound co-treated with 2,5,2',5'-tetrachlorobiphenyl co-treated with 2,4,5,2',5'-pentachlorobiphenyl co-treated with 2,2',3',4,4',5-hexachlorobiphenyl co-treated with 2,4,5,2',4',5'-hexachlorobiphenyl co-treated with PCB 180] results in decreased expression of TSGA13 mRNA (PMID 25510870)
- [the compound co-treated with 2,5,2',5'-tetrachlorobiphenyl co-treated with 2,4,5,2',5'-pentachlorobiphenyl co-treated with 2,2',3',4,4',5-hexachlorobiphenyl co-treated with 2,4,5,2',4',5'-hexachlorobiphenyl co-treated with PCB 180] results in increased expression of TSHZ2 mRNA (PMID 25510870)
- [the compound co-treated with 2,5,2',5'-tetrachlorobiphenyl co-treated with 2,4,5,2',5'-pentachlorobiphenyl co-treated with 2,2',3',4,4',5-hexachlorobiphenyl co-treated with 2,4,5,2',4',5'-hexachlorobiphenyl co-treated with PCB 180] results in increased expression of TSPAN18 mRNA (PMID 25510870)
- [the compound co-treated with 2,5,2',5'-tetrachlorobiphenyl co-treated with 2,4,5,2',5'-pentachlorobiphenyl co-treated with 2,2',3',4,4',5-hexachlorobiphenyl co-treated with 2,4,5,2',4',5'-hexachlorobiphenyl co-treated with PCB 180] results in decreased expression of TSPAN2 mRNA (PMID 25510870)
- [the compound co-treated with 2,5,2',5'-tetrachlorobiphenyl co-treated with 2,4,5,2',5'-pentachlorobiphenyl co-treated with 2,2',3',4,4',5-hexachlorobiphenyl co-treated with 2,4,5,2',4',5'-hexachlorobiphenyl co-treated with PCB 180] results in decreased expression of TSPEAR mRNA (PMID 25510870)
- [the compound co-treated with 2,5,2',5'-tetrachlorobiphenyl co-treated with 2,4,5,2',5'-pentachlorobiphenyl co-treated with 2,2',3',4,4',5-hexachlorobiphenyl co-treated with 2,4,5,2',4',5'-hexachlorobiphenyl co-treated with PCB 180] results in increased expression of TTC28 mRNA (PMID 25510870)
- [the compound co-treated with 2,5,2',5'-tetrachlorobiphenyl co-treated with 2,4,5,2',5'-pentachlorobiphenyl co-treated with 2,2',3',4,4',5-hexachlorobiphenyl co-treated with 2,4,5,2',4',5'-hexachlorobiphenyl co-treated with PCB 180] results in decreased expression of TTC3 mRNA (PMID 25510870)
- [the compound co-treated with 2,5,2',5'-tetrachlorobiphenyl co-treated with 2,4,5,2',5'-pentachlorobiphenyl co-treated with 2,2',3',4,4',5-hexachlorobiphenyl co-treated with 2,4,5,2',4',5'-hexachlorobiphenyl co-treated with PCB 180] results in decreased expression of TTC36 mRNA (PMID 25510870)
- [the compound co-treated with 2,5,2',5'-tetrachlorobiphenyl co-treated with 2,4,5,2',5'-pentachlorobiphenyl co-treated with 2,2',3',4,4',5-hexachlorobiphenyl co-treated with 2,4,5,2',4',5'-hexachlorobiphenyl co-treated with PCB 180] results in decreased expression of TTC39A mRNA (PMID 25510870)
- [the compound co-treated with 2,5,2',5'-tetrachlorobiphenyl co-treated with 2,4,5,2',5'-pentachlorobiphenyl co-treated with 2,2',3',4,4',5-hexachlorobiphenyl co-treated with 2,4,5,2',4',5'-hexachlorobiphenyl co-treated with PCB 180] results in increased expression of TTF2 mRNA (PMID 25510870)
- [the compound co-treated with 2,5,2',5'-tetrachlorobiphenyl co-treated with 2,4,5,2',5'-pentachlorobiphenyl co-treated with 2,2',3',4,4',5-hexachlorobiphenyl co-treated with 2,4,5,2',4',5'-hexachlorobiphenyl co-treated with PCB 180] results in increased expression of TTK mRNA (PMID 25510870)
- [the compound co-treated with 2,5,2',5'-tetrachlorobiphenyl co-treated with 2,4,5,2',5'-pentachlorobiphenyl co-treated with 2,2',3',4,4',5-hexachlorobiphenyl co-treated with 2,4,5,2',4',5'-hexachlorobiphenyl co-treated with PCB 180] results in decreased expression of TTLL13 mRNA (PMID 25510870)
- [the compound co-treated with 2,5,2',5'-tetrachlorobiphenyl co-treated with 2,4,5,2',5'-pentachlorobiphenyl co-treated with 2,2',3',4,4',5-hexachlorobiphenyl co-treated with 2,4,5,2',4',5'-hexachlorobiphenyl co-treated with PCB 180] results in decreased expression of TTLL5 mRNA (PMID 25510870)
- [the compound co-treated with 2,5,2',5'-tetrachlorobiphenyl co-treated with 2,4,5,2',5'-pentachlorobiphenyl co-treated with 2,2',3',4,4',5-hexachlorobiphenyl co-treated with 2,4,5,2',4',5'-hexachlorobiphenyl co-treated with PCB 180] results in decreased expression of TTLL7 mRNA (PMID 25510870)
- [the compound co-treated with 2,5,2',5'-tetrachlorobiphenyl co-treated with 2,4,5,2',5'-pentachlorobiphenyl co-treated with 2,2',3',4,4',5-hexachlorobiphenyl co-treated with 2,4,5,2',4',5'-hexachlorobiphenyl co-treated with PCB 180] results in decreased expression of TTPA mRNA (PMID 25510870)
- [the compound co-treated with 2,5,2',5'-tetrachlorobiphenyl co-treated with 2,4,5,2',5'-pentachlorobiphenyl co-treated with 2,2',3',4,4',5-hexachlorobiphenyl co-treated with 2,4,5,2',4',5'-hexachlorobiphenyl co-treated with PCB 180] results in decreased expression of TTR mRNA (PMID 25510870)
- [the compound co-treated with 2,5,2',5'-tetrachlorobiphenyl co-treated with 2,4,5,2',5'-pentachlorobiphenyl co-treated with 2,2',3',4,4',5-hexachlorobiphenyl co-treated with 2,4,5,2',4',5'-hexachlorobiphenyl co-treated with PCB 180] results in decreased expression of TUBA3A mRNA (PMID 25510870)
- [the compound co-treated with 2,5,2',5'-tetrachlorobiphenyl co-treated with 2,4,5,2',5'-pentachlorobiphenyl co-treated with 2,2',3',4,4',5-hexachlorobiphenyl co-treated with 2,4,5,2',4',5'-hexachlorobiphenyl co-treated with PCB 180] results in decreased expression of TUBA8 mRNA (PMID 25510870)
- [the compound co-treated with 2,5,2',5'-tetrachlorobiphenyl co-treated with 2,4,5,2',5'-pentachlorobiphenyl co-treated with 2,2',3',4,4',5-hexachlorobiphenyl co-treated with 2,4,5,2',4',5'-hexachlorobiphenyl co-treated with PCB 180] results in increased expression of TUBA-RS1 mRNA (PMID 25510870)
- [the compound co-treated with 2,5,2',5'-tetrachlorobiphenyl co-treated with 2,4,5,2',5'-pentachlorobiphenyl co-treated with 2,2',3',4,4',5-hexachlorobiphenyl co-treated with 2,4,5,2',4',5'-hexachlorobiphenyl co-treated with PCB 180] results in decreased expression of TUBG2 mRNA (PMID 25510870)
- [the compound co-treated with 2,5,2',5'-tetrachlorobiphenyl co-treated with 2,4,5,2',5'-pentachlorobiphenyl co-treated with 2,2',3',4,4',5-hexachlorobiphenyl co-treated with 2,4,5,2',4',5'-hexachlorobiphenyl co-treated with PCB 180] results in increased expression of TUG1 mRNA (PMID 25510870)
- [the compound co-treated with 2,5,2',5'-tetrachlorobiphenyl co-treated with 2,4,5,2',5'-pentachlorobiphenyl co-treated with 2,2',3',4,4',5-hexachlorobiphenyl co-treated with 2,4,5,2',4',5'-hexachlorobiphenyl co-treated with PCB 180] results in increased expression of TYMS-PS mRNA (PMID 25510870)
- [the compound co-treated with 2,5,2',5'-tetrachlorobiphenyl co-treated with 2,4,5,2',5'-pentachlorobiphenyl co-treated with 2,2',3',4,4',5-hexachlorobiphenyl co-treated with 2,4,5,2',4',5'-hexachlorobiphenyl co-treated with PCB 180] results in decreased expression of UAP1L1 mRNA (PMID 25510870)
- [the compound co-treated with 2,5,2',5'-tetrachlorobiphenyl co-treated with 2,4,5,2',5'-pentachlorobiphenyl co-treated with 2,2',3',4,4',5-hexachlorobiphenyl co-treated with 2,4,5,2',4',5'-hexachlorobiphenyl co-treated with PCB 180] results in increased expression of UBE2C mRNA (PMID 25510870)
- [the compound co-treated with 2,5,2',5'-tetrachlorobiphenyl co-treated with 2,4,5,2',5'-pentachlorobiphenyl co-treated with 2,2',3',4,4',5-hexachlorobiphenyl co-treated with 2,4,5,2',4',5'-hexachlorobiphenyl co-treated with PCB 180] results in increased expression of UBE2T mRNA (PMID 25510870)
- [the compound co-treated with 2,5,2',5'-tetrachlorobiphenyl co-treated with 2,4,5,2',5'-pentachlorobiphenyl co-treated with 2,2',3',4,4',5-hexachlorobiphenyl co-treated with 2,4,5,2',4',5'-hexachlorobiphenyl co-treated with PCB 180] results in decreased expression of UBE2W mRNA (PMID 25510870)
- [the compound co-treated with 2,5,2',5'-tetrachlorobiphenyl co-treated with 2,4,5,2',5'-pentachlorobiphenyl co-treated with 2,2',3',4,4',5-hexachlorobiphenyl co-treated with 2,4,5,2',4',5'-hexachlorobiphenyl co-treated with PCB 180] results in increased expression of UBN2 mRNA (PMID 25510870)

Compound: 2,4,4'-trichlorobiphenyl (MeSH C081766)
